Variant: CAMK2A mutation
KEGG variant 815v1, Homo sapiens
Type: Loss of function
Gene: CAMK2A  calcium/calmodulin-dependent protein kinase type II subunit alpha isoform 2

[Variations]
- mutations; OmimVar: 114078

[Networks]
- Calcium signaling (nt06528)
- Cytoskeleton in neurons (nt06541)

[Diseases]
- Autosomal recessive intellectual developmental disorder (H00768)

[References]
- Chia PH et al. A homozygous loss-of-function CAMK2A mutation causes growth delay, frequent seizures and severe intellectual disability. Elife 7:e32451 (2018) doi:10.7554/eLife.32451
